Organism: Homo sapiens

Regulation collected from pathway and interaction resources:
E2F4 (Transcription factor E2F4) regulates transcription of [this gene product] [HTRIdb; PMID 17531812]
FOXP3 (Forkhead box protein P3) regulates transcription of [this gene product] [HTRIdb; PMID 20554955]

Intercellular roles and location: intracellular

Target: STAG3L2
Identifier: P0CL84
Protein name: Putative STAG3-like protein 2